Organism: Homo sapiens

Receptors in cell-cell communication lists:
1. CD36 (Platelet glycoprotein 4): listed by Cellinker (via LIANA)

Ligand: TLR6
Protein name: Toll-like receptor 6